Type-2-B-antigen (cpd36654) in ModelSEED biochemistry

formula C26H44NO20R, charge 0; SMILES *O[C@@H]1O[C@H](CO)[C@@H](O[C@@H]2O[C@H](CO)[C@H](O)[C@H](O[C@H]3O[C@H](CO)[C@H](O)[C@H](O)[C@H]3O)[C@H]2O[C@@H]2O[C@@H](C)[C@@H](O)[C@@H](O)[C@@H]2O)[C@H](O)[C@H]1NC(C)=O

Synonyms: a B type 2 histo-blood group antigen; an alpha-D-galactosaminyl-(1,3)-[alpha-L-fucosyl-(1,2)]-beta-D-galactosyl-(1,4)-N-acetyl-beta-D-glucosamine-(1->protein]

MetaCyc Type-2-B-antigen

Formed in:
- UDP-D-galactopyranose + Type-2-H-Antigen <=> UDP + H+ + Type-2-B-antigen (rxn43389)
Consumed in:
- GDP-beta-L-fucose + Type-2-B-antigen <=> GDP + H+ + Antigen-BLey (rxn47094)